# T cells gamma delta

Organism: Homo sapiens
Source: LM22 leukocyte signature matrix

Signature genes expressed highest in this cell type (17):
TRDC GZMK CCL5 CD160 RADX CD96 CDH12 KLRG1 DUSP2 CST7 COLQ ZNF442 CCR5 CLCA3P MAGEA11 BRSK2 TARDBPP1
